MTMR12 (Homo sapiens): relations recorded in Comparative Toxicogenomics Database
Gene-to-gene relations here were derived automatically, often by joining two papers through a shared chemical. They need not mean that one gene acts on the other.

MTMR12 has its expression controlled by INS [PMID 28628672].
MTMR12 is affected by 2,3,7,8-tetrachlorodibenzodioxine [PMID 21570461, 22574217]; 3-isobutyl-1-methyl-7H-xanthine [PMID 28628672]; Aflatoxin B2 alpha [PMID 30157460]; Arsenic [PMID 25304211]; CGP 52608 [PMID 28238834]; FR900359 [PMID 37730182]; Lactic Acid [PMID 30851411]; N(alpha)-methyl-L-tryptophan [PMID 31054353]; benzo[a]pyrene [PMID 30157460]; benzo[a]pyrene diol epoxide I [PMID 19150397, 20382639]; bisphenol A [PMID 28628672, 31601247]; bisphenol F [PMID 28628672]; caffeine [PMID 35688186]; dexamethasone [PMID 28628672]; doxorubicin [PMID 29803840]; indometacin [PMID 28628672]; quercetin [PMID 35688186]; sunitinib [PMID 31533062]; valproic acid [PMID 25979313].
MTMR12 is in a complex with RORA.